rhto: Carbon metabolism
Organism: Rhodotorula toruloides
102 reactions and 92 genes.

reaction | equation | compartment | EC | gene rule | PMID
acetyl-CoA synthetase | acetate + ATP + CoA => acetyl-CoA + AMP + diphosphate | mitochondrion | 6.2.1.1 | RHTO_08027 | -
acetyl-CoA C-acetyltransferase | 2 acetyl-CoA => acetoacetyl-CoA + CoA | mitochondrion | 2.3.1.9 | RHTO_00476 or RHTO_02048 or RHTO_02848 or RHTO_07118 | -
citrate synthase | acetyl-CoA + H2O + oxaloacetate => citrate + CoA + H+ | mitochondrion | 2.3.3.1 | RHTO_06406 or RHTO_06409 | -
citrate to cis-aconitate(3-) | citrate <=> cis-aconitate + H2O | mitochondrion | 4.2.1.3 | RHTO_00539 or RHTO_08030 | -
cis-aconitate(3-) to isocitrate | cis-aconitate + H2O <=> isocitrate | mitochondrion | 4.2.1.3 | RHTO_00539 or RHTO_08030 | -
isocitrate dehydrogenase (NAD+) | isocitrate + NAD => 2-oxoglutarate + CO2 + NADH | mitochondrion | 1.1.1.41 | RHTO_01289 or RHTO_01290 or RHTO_06717 | -
L-alanine transaminase | 2-oxoglutarate + L-alanine <=> L-glutamate + pyruvate | mitochondrion | 2.6.1.2 | RHTO_04103 | -
aspartate transaminase | L-glutamate + oxaloacetate => 2-oxoglutarate + L-aspartate | mitochondrion | 2.6.1.1 | RHTO_01027 | -
L-erythro-4-hydroxyglutamate:2-oxoglutarate aminotransferase | 2-oxoglutarate + erythro-4-hydroxy-L-glutamic acid => 4-hydroxy-2-oxoglutarate + L-glutamate | mitochondrion | 2.6.1.1 | RHTO_01027 | -
oxoglutarate dehydrogenase (lipoamide) | 2-oxoglutarate + H+ + lipoamide => CO2 + S(8)-succinyldihydrolipoamide | mitochondrion | 1.2.4.2, 1.8.1.4, 2.3.1.61 | (RHTO_02312 and RHTO_07893 and RHTO_04225) or (RHTO_02312 and RHTO_07893 and RHTO_07860) or RHTO_07860 | -
oxoglutarate dehydrogenase (dihydrolipoamide S-succinyltransferase) | CoA + S(8)-succinyldihydrolipoamide => dihydrolipoamide + succinyl-CoA | mitochondrion | 1.2.4.2, 1.8.1.4, 2.3.1.61 | (RHTO_02312 and RHTO_07893 and RHTO_04225) or (RHTO_02312 and RHTO_07893 and RHTO_07860) or RHTO_07860 | -
glycine-cleavage complex (lipoamide) | dihydrolipoamide + NAD => H+ + lipoamide + NADH | mitochondrion | 1.2.4.2, 1.4.4.2, 1.8.1.4, 2.1.2.10, 2.3.1.61 | (RHTO_02312 and RHTO_07893 and RHTO_04225) or (RHTO_02312 and RHTO_07893 and RHTO_07860) or (RHTO_02808 and RHTO_01709 and RHTO_07893 and RHTO_06925) or RHTO_07860 | -
glycine-cleavage complex (lipoamide) | H+ + L-glycine + lipoamide => CO2 + S(8)-aminomethyldihydrolipoamide | mitochondrion | 1.4.4.2, 1.8.1.4, 2.1.2.10 | RHTO_02808 and RHTO_01709 and RHTO_07893 and RHTO_06925 | -
glycine-cleavage system (lipoamide) | S(8)-aminomethyldihydrolipoamide + THF => 5,10-methylenetetrahydrofolate + ammonium + dihydrolipoamide | mitochondrion | 1.4.4.2, 1.8.1.4, 2.1.2.10 | RHTO_02808 and RHTO_01709 and RHTO_07893 and RHTO_06925 | -
glycine hydroxymethyltransferase | L-serine + THF <=> 5,10-methylenetetrahydrofolate + H2O + L-glycine | mitochondrion | 2.1.2.1 | RHTO_04131 | -
glycine cleavage system | L-glycine + NAD + THF => 5,10-methylenetetrahydrofolate + ammonium + CO2 + NADH | mitochondrion | 1.4.4.2, 1.8.1.4, 2.1.2.10 | RHTO_02808 and RHTO_01709 and RHTO_07893 and RHTO_06925 | -
glycine-cleavage complex (lipoylprotein) | H+ + L-glycine + lipoylprotein => CO2 + S(8)-aminomethyldihydrolipoylprotein | mitochondrion | 1.4.4.2, 1.8.1.4, 2.1.2.10 | RHTO_02808 and RHTO_01709 and RHTO_07893 and RHTO_06925 | -
glycine-cleavage complex (lipoylprotein) | S(8)-aminomethyldihydrolipoylprotein + THF => 5,10-methylenetetrahydrofolate + ammonium + dihydrolipoylprotein | mitochondrion | 1.4.4.2, 1.8.1.4, 2.1.2.10 | RHTO_02808 and RHTO_01709 and RHTO_07893 and RHTO_06925 | -
glycine-cleavage complex (lipoylprotein) | dihydrolipoylprotein + NAD => H+ + lipoylprotein + NADH | mitochondrion | 1.4.4.2, 1.8.1.4, 2.1.2.10 | RHTO_02808 and RHTO_01709 and RHTO_07893 and RHTO_06925 | -
succinate-CoA ligase (ADP-forming) | ADP + phosphate + succinyl-CoA => ATP + CoA + succinate | mitochondrion | 6.2.1.5 | RHTO_05264 and RHTO_01205 | -
succinate dehydrogenase (ubiquinone-6) | succinate + ubiquinone-6 <=> fumarate + ubiquinol-6 | mitochondrion | 1.3.5.1 | RHTO_00723 and RHTO_05714 and RHTO_00534 and RHTO_06068 | -
fumarase | fumarate + H2O <=> (S)-malate | mitochondrion | 4.2.1.2 | RHTO_05746 | -
malate dehydrogenase | (S)-malate + NAD <=> H+ + NADH + oxaloacetate | mitochondrion | 1.1.1.37 | RHTO_03745 or RHTO_04363 | -
2-methylcitrate synthase | H2O + oxaloacetate + propionyl-CoA => 2-methylcitrate + CoA + H+ | mitochondrion | 2.3.3.1 | RHTO_06406 or RHTO_06409 | -
malic enzyme (NAD) | (S)-malate + NAD => CO2 + NADH + pyruvate | mitochondrion | 1.1.1.38 | RHTO_07218 | -
pyruvate dehydrogenase | CoA + NAD + pyruvate => acetyl-CoA + CO2 + NADH | mitochondrion | 1.2.4.1, 1.8.1.4, 2.3.1.12 | (RHTO_07250 and RHTO_01852 and RHTO_07893 and RHTO_01754 and RHTO_03543) or RHTO_03059 | -
malic enzyme (NADP) | (S)-malate + NADP(+) => CO2 + NADPH + pyruvate | mitochondrion | 1.1.1.38 | RHTO_07218 | -
isocitrate dehydrogenase | isocitrate + NADP(+) => 2-oxoglutarate + CO2 + NADPH | mitochondrion | 1.1.1.42 | RHTO_04315 | -
acetyl-CoA synthetase nuclear | acetate + ATP + CoA => acetyl-CoA + AMP + diphosphate | nucleus | 6.2.1.1 | RHTO_08027 | -
aldehyde dehydrogenase (2-methylbutanol, NAD) | 2-methylbutanal + H+ + NADH => 2-methylbutanol + NAD | cytoplasm | 1.1.1.-, 1.1.1.1, 1.1.1.284 | RHTO_03062 or RHTO_03098 or RHTO_03559 | -
aldehyde dehydrogenase (2-phenylethanol, NAD) | H+ + NADH + phenylacetaldehyde => 2-phenylethanol + NAD | cytoplasm | 1.1.1.-, 1.1.1.1, 1.1.1.284 | RHTO_03062 or RHTO_03098 or RHTO_03559 | -
aldehyde dehydrogenase (isoamyl alcohol, NAD) | 3-methylbutanal + H+ + NADH => isoamylol + NAD | cytoplasm | 1.1.1.-, 1.1.1.1, 1.1.1.284 | RHTO_03062 or RHTO_03098 or RHTO_03559 | -
aldehyde dehydrogenase (isobutyl alcohol, NAD) | H+ + isobutyraldehyde + NADH => isobutanol + NAD | cytoplasm | 1.1.1.-, 1.1.1.1, 1.1.1.284 | RHTO_03062 or RHTO_03098 or RHTO_03559 | -
aldehyde dehydrogenase (tryptophol, NAD) | H+ + indol-3-ylacetaldehyde + NADH => NAD + tryptophol | cytoplasm | 1.1.1.-, 1.1.1.1, 1.1.1.284 | RHTO_03062 or RHTO_03098 or RHTO_03559 | -
catalase | 2 hydrogen peroxide => 2 H2O + oxygen | cytoplasm | 1.11.1.6 | RHTO_01370 | -
catalase | 2 hydrogen peroxide => 2 H2O + oxygen | peroxisome | 1.11.1.6 | RHTO_01370 or RHTO_02929 | -
citrate to cis-aconitate(3-), cytoplasmic | citrate <=> cis-aconitate + H2O | cytoplasm | 4.2.1.3 | RHTO_00539 or RHTO_08030 | -
cis-aconitate(3-) to isocitrate | cis-aconitate + H2O <=> isocitrate | cytoplasm | 4.2.1.3 | RHTO_00539 or RHTO_08030 | -
isocitrate dehydrogenase (NADP) | isocitrate + NADP(+) => 2-oxoglutarate + CO2 + NADPH | cytoplasm | 1.1.1.42 | RHTO_04315 | -
aspartate transaminase | 2-oxoglutarate + L-aspartate <=> L-glutamate + oxaloacetate | cytoplasm | 2.6.1.1 | RHTO_00425 or RHTO_01027 | -
phosphoserine transaminase | 3-phospho-hydroxypyruvate + L-glutamate => 2-oxoglutarate + 3-phospho-serine | cytoplasm | 2.6.1.52 | RHTO_03027 | -
L-erythro-4-hydroxyglutamate:2-oxoglutarate aminotransferase | 2-oxoglutarate + erythro-4-hydroxy-L-glutamic acid => 4-hydroxy-2-oxoglutarate + L-glutamate | cytoplasm | 2.6.1.1 | RHTO_00425 or RHTO_01027 | -
phosphoserine phosphatase (L-serine) | 3-phospho-serine + H2O => L-serine + phosphate | cytoplasm | 3.1.3.3 | RHTO_03868 | -
glycine hydroxymethyltransferase | L-serine + THF <=> 5,10-methylenetetrahydrofolate + H2O + L-glycine | cytoplasm | 2.1.2.1 | RHTO_04131 | -
5,10-methylenetetrahydrofolate reductase (NADPH) | 5,10-methylenetetrahydrofolate + 2 H+ + NADPH => 5-methyltetrahydrofolate + NADP(+) | cytoplasm | 1.5.1.20 | RHTO_03105 or RHTO_04196 | -
glucose 6-phosphate dehydrogenase | D-glucose 6-phosphate + NADP(+) => 6-O-phosphono-D-glucono-1,5-lactone + H+ + NADPH | cytoplasm | 1.1.1.49 | RHTO_07853 | -
6-phosphogluconolactonase | 6-O-phosphono-D-glucono-1,5-lactone + H2O => 6-phospho-D-gluconate + H+ | cytoplasm | 3.1.1.31 | RHTO_07939 | -
phosphogluconate dehydrogenase | 6-phospho-D-gluconate + NADP(+) => CO2 + D-ribulose 5-phosphate + NADPH | cytoplasm | 1.1.1.44 | RHTO_02788 | -
ribose-5-phosphate isomerase | D-ribulose 5-phosphate <=> ribose-5-phosphate | cytoplasm | 5.3.1.6 | RHTO_06311 | -
phosphoribosylpyrophosphate synthetase | ATP + ribose-5-phosphate => AMP + H+ + PRPP | cytoplasm | 2.7.6.1 | RHTO_02591 or RHTO_04328 | -
transketolase 1 | D-xylulose 5-phosphate + ribose-5-phosphate <=> glyceraldehyde 3-phosphate + sedoheptulose 7-phosphate | cytoplasm | 2.2.1.1 | RHTO_03248 or RHTO_03251 | -
fructose-bisphosphate aldolase | D-fructose 1,6-bisphosphate <=> dihydroxyacetone phosphate + glyceraldehyde 3-phosphate | cytoplasm | 4.1.2.13 | RHTO_03043 | -
D-fructose 1-phosphate D-glyceraldehyde-3-phosphate-lyase | D-fructose 1-phosphate <=> D-glyceraldehyde + dihydroxyacetone phosphate | cytoplasm | 4.1.2.13 | RHTO_03043 | -
sedoheptulose 1,7-bisphosphate D-glyceraldehyde-3-phosphate-lyase | sedoheptulose 1,7-bisphosphate <=> D-erythrose 4-phosphate + dihydroxyacetone phosphate | cytoplasm | 4.1.2.13 | RHTO_03043 | -
transaldolase | glyceraldehyde 3-phosphate + sedoheptulose 7-phosphate <=> D-erythrose 4-phosphate + D-fructose 6-phosphate | cytoplasm | 2.2.1.2 | RHTO_06955 | -
transketolase 2 | D-erythrose 4-phosphate + D-xylulose 5-phosphate <=> D-fructose 6-phosphate + glyceraldehyde 3-phosphate | cytoplasm | 2.2.1.1 | RHTO_03248 or RHTO_03251 | -
glucose-6-phosphate isomerase | D-glucose 6-phosphate <=> D-fructose 6-phosphate | cytoplasm | 5.3.1.9 | RHTO_04058 | -
phosphofructokinase | ATP + D-fructose 6-phosphate => ADP + D-fructose 1,6-bisphosphate + H+ | cytoplasm | 2.7.1.11 | RHTO_00494 | -
fructose-bisphosphatase | D-fructose 1,6-bisphosphate + H2O => D-fructose 6-phosphate + phosphate | cytoplasm | 3.1.3.11 | RHTO_03046 | -
glyceraldehyde-3-phosphate dehydrogenase | glyceraldehyde 3-phosphate + NAD + phosphate <=> 1,3-bisphospho-D-glycerate + H+ + NADH | cytoplasm | 1.2.1.12 | RHTO0S_19e00408g or RHTO_01292 or RHTO_03746 | -
diphosphoglyceromutase | 1,3-bisphospho-D-glycerate <=> 2,3-bisphospho-D-glyceric acid + H+ | cytoplasm | 5.4.2.11 | RHTO_04793 or RHTO_07773 | -
phosphoglycerate kinase | 1,3-bisphospho-D-glycerate + ADP <=> 3-phosphonato-D-glycerate(3-) + ATP | cytoplasm | 2.7.2.3 | RHTO0S_30e00254g or RHTO_00033 | -
phosphoglycerate dehydrogenase | 3-phosphonato-D-glycerate(3-) + NAD => 3-phospho-hydroxypyruvate + H+ + NADH | cytoplasm | 1.1.1.399, 1.1.1.95 | RHTO_00279 or RHTO_07093 | -
phosphoglycerate mutase | 3-phosphonato-D-glycerate(3-) <=> 2-phospho-D-glyceric acid | cytoplasm | 5.4.2.11 | RHTO_04793 or RHTO_07535 or RHTO_07773 | -
enolase | 2-phospho-D-glyceric acid <=> H2O + phosphoenolpyruvate | cytoplasm | 4.2.1.11 | RHTO_00323 | -
pyruvate kinase | ADP + H+ + phosphoenolpyruvate => ATP + pyruvate | cytoplasm | 2.7.1.40 | RHTO_01610 | -
pyruvate carboxylase | ATP + bicarbonate + pyruvate => ADP + H+ + oxaloacetate + phosphate | cytoplasm | 6.4.1.1 | RHTO_01350 or RHTO_01732 or RHTO_02628 | -
malate dehydrogenase, cytoplasmic | (S)-malate + NAD <=> H+ + NADH + oxaloacetate | cytoplasm | 1.1.1.37 | RHTO_03745 or RHTO_04363 | -
phosphoenolpyruvate carboxykinase | ATP + oxaloacetate => ADP + CO2 + phosphoenolpyruvate | cytoplasm | 4.1.1.49 | RHTO_07480 | -
triose-phosphate isomerase | dihydroxyacetone phosphate <=> glyceraldehyde 3-phosphate | cytoplasm | 5.3.1.1 | RHTO_01329 | -
phosphofructokinase (s7p) | ATP + sedoheptulose 7-phosphate => ADP + H+ + sedoheptulose 1,7-bisphosphate | cytoplasm | 2.7.1.11 | RHTO_00494 | -
sedoheptulose bisphosphatase | sedoheptulose 1,7-bisphosphate => phosphate + sedoheptulose 7-phosphate | cytoplasm | 3.1.3.37 | RHTO_05036 | -
ribulose 5-phosphate 3-epimerase | D-ribulose 5-phosphate <=> D-xylulose 5-phosphate | cytoplasm | 5.1.3.1 | RHTO_05984 | -
L-serine deaminase | L-serine => ammonium + pyruvate | cytoplasm | 4.3.1.17, 4.3.1.19 | RHTO_04169 | -
isocitrate lyase | isocitrate => glyoxylate + succinate | cytoplasm | 4.1.3.1, 4.1.3.30 | RHTO_03507 or RHTO_05768 | -
alanine glyoxylate aminotransferase | glyoxylate + L-alanine => L-glycine + pyruvate | cytoplasm | 2.6.1.44 | RHTO_05191 | -
malate synthase | acetyl-CoA + glyoxylate + H2O => (S)-malate + CoA + H+ | cytoplasm | 2.3.3.9 | RHTO_01459 | -
fumarase, cytoplasmic | fumarate + H2O <=> (S)-malate | cytoplasm | 4.2.1.2 | RHTO_05746 | -
cysteine synthase | hydrogen sulfide + O-acetyl-L-serine => acetate + H+ + L-cysteine | cytoplasm | 2.5.1.47, 2.5.1.49 | RHTO_02616 | -
acetyl-CoA synthetase | acetate + ATP + CoA => acetyl-CoA + AMP + diphosphate | cytoplasm | 6.2.1.1 | RHTO_08027 | -
acetyl-CoA C-acetyltransferase | 2 acetyl-CoA => acetoacetyl-CoA + CoA | cytoplasm | 2.3.1.9 | RHTO_00476 or RHTO_02048 or RHTO_02848 or RHTO_07118 | -
dihydroxyacetone kinase | ATP + glycerone => ADP + dihydroxyacetone phosphate + H+ | cytoplasm | 2.7.1.28, 2.7.1.29 | RHTO_04669 | -
hexokinase (D-fructose:ATP) | ATP + D-fructose => ADP + D-fructose 6-phosphate + H+ | cytoplasm | 2.7.1.1 | RHTO_06072 or RHTO_06870 | -
hexokinase (D-glucose:ATP) | ATP + D-glucose => ADP + D-glucose 6-phosphate + H+ | cytoplasm | 2.7.1.1, 2.7.1.2 | RHTO_06072 or RHTO_06870 | -
hexokinase (D-mannose:ATP) | ATP + D-mannose => ADP + D-mannose 6-phosphate + H+ | cytoplasm | 2.7.1.1 | RHTO_06072 or RHTO_06870 | -
isocitrate dehydrogenase (NADP+), peroxisomal | isocitrate + NADP(+) => 2-oxoglutarate + CO2 + NADPH | peroxisome | 1.1.1.42 | RHTO_04315 | -
aspartate transaminase | 2-oxoglutarate + L-aspartate <=> L-glutamate + oxaloacetate | peroxisome | 2.6.1.1 | RHTO_00425 or RHTO_01027 | -
tyrosine transaminase | 3-(4-hydroxyphenyl)pyruvate + L-glutamate => 2-oxoglutarate + L-tyrosine | peroxisome | 2.6.1.1 | RHTO_00425 or RHTO_01027 | -
L-erythro-4-hydroxyglutamate:2-oxoglutarate aminotransferase | 2-oxoglutarate + erythro-4-hydroxy-L-glutamic acid => 4-hydroxy-2-oxoglutarate + L-glutamate | peroxisome | 2.6.1.1 | RHTO_00425 or RHTO_01027 | -
citrate synthase, peroxisomal | acetyl-CoA + H2O + oxaloacetate => citrate + CoA + H+ | peroxisome | 2.3.3.16 | RHTO_06406 or RHTO_06409 | -
malate dehydrogenase, peroxisomal | (S)-malate + NAD <=> H+ + NADH + oxaloacetate | peroxisome | 1.1.1.37 | RHTO_03745 or RHTO_04363 | -
itaconate-CoA ligase (ADP-forming) | ATP + CoA + itaconate <=> ADP + itaconyl-CoA + phosphate | mitochondrion | 6.2.1.5 | RHTO_05264 and RHTO_01205 | -
L-threonine deaminase | L-threonine => 2-oxobutanoate + ammonium | cytoplasm | 4.3.1.17, 4.3.1.19 | RHTO_04169 | -
L-threonine deaminase | L-threonine => 2-oxobutanoate + ammonium | mitochondrion | 4.3.1.19 | RHTO_06004 | -
malate synthase | acetyl-CoA + glyoxylate + H2O => (S)-malate + CoA + H+ | peroxisome | 2.3.3.9 | RHTO_01459 | -
methylisocitrate lyase | (2S,3R)-3-hydroxybutane-1,2,3-tricarboxylic acid => pyruvate + succinate | mitochondrion | 4.1.3.30 | RHTO_03507 or RHTO_05768 | -
O-acetylhomoserine (thiol)-lyase | methanethiol + O-acetyl-L-homoserine => acetate + H+ + L-methionine | cytoplasm | 2.5.1.47, 2.5.1.49 | RHTO_02616 | -
O-acetylhomoserine (thiol)-lyase | hydrogen sulfide + O-acetyl-L-homoserine => acetate + H+ + L-homocysteine | cytoplasm | 2.5.1.47, 2.5.1.49 | RHTO_02616 | -
tetrahydrofolate aminomethyltransferase | 5,10-methenyl-THF + H2O => 5-formyltetrahydrofolic acid + H+ | mitochondrion | 1.4.4.2, 1.8.1.4, 2.1.2.10 | RHTO_02808 and RHTO_01709 and RHTO_07893 and RHTO_06925 | -
formaldehyde dehydrogenase | formaldehyde + glutathione + NAD => H+ + NADH + S-formylglutathione | cytoplasm | 1.1.1.-, 1.1.1.1, 1.1.1.284 | RHTO_03559 | -
S-formylglutathione hydralase | H2O + S-formylglutathione <=> formate + glutathione + H+ | cytoplasm | 3.1.2.12 | RHTO_04109 | -
formate dehydrogenase | formate + NAD => CO2 + NADH | cytoplasm | 1.2.1.2 | RHTO_06042 | -